Map: HH signaling
KEGG network variation map nt06501, Homo sapiens
Category: Pathway view; Signal transduction

Members
Hedgehog signaling pathway (N00062): HH -> PTCH // SMO -> (SMO+EVC) -> (SUFU+KIF7) // GLI => (GLI1,PTCH,HHIP)
Hedgehog signaling pathway, HH ligand secretion (N01537): HHAT -> HH -- DISP1 >> SCUBE2 -> HH(extracellular)
Hedgehog signaling pathway, PTCH coreceptor (N01538): ((CDON,BOC),GAS1,LRP2) -> (HH+PTCH)

Diseases
Basal cell carcinoma (H00039)
Neuronal migration disorder (H01835)

Cross-references
PATH: hsa04340
